SKA1
Type: protein
Organism: Homo sapiens
Identifier: Q96BD8
Protein name: SKA complex subunit 1

Curated causal relations that act on it:
1. AURKB (Aurora kinase B) up-regulates the activity of SKA1 by phosphorylation.
  Evidence (PMID 22371557; in vitro): Aurora B directly phosphorylated Ska1 and Ska3 in vitro, and expression of phosphomimetic mutants of Ska1 and Ska3 impaired Ska KT recruitment and formation of stable KT-MT fibers (K-fibers), disrupting mitotic progression. We propose that Aurora B phosphorylation antagonizes the interaction between the Ska complex and the KMN network, thereby controlling Ska recruitment to KTs and stabilization of KT-MT attachments.